ribitol-5-phosphate 2-dehydrogenase (NADP+)
KEGG ortholog K05352
Symbol: tarJ
EC: 1.1.1.405

Reactions catalysed:
- D-Ribitol 5-phosphate + NADP+ <=> D-Ribulose 5-phosphate + NADPH + H+ (R01525)

Pathways:
- Pentose and glucuronate interconversions (map00040)
- Metabolic pathways (map01100)

Functional classification:
- Enzymes > 1. Oxidoreductases > 1.1  Acting on the CH-OH group of donors > 1.1.1  With NAD+ or NADP+ as acceptor > 1.1.1.405  ribitol-5-phosphate 2-dehydrogenase (NADP+)

Cross-references:
- COG: COG1063

References:
- Baur S et al. Synthesis of CDP-activated ribitol for teichoic acid precursors in Streptococcus pneumoniae. J Bacteriol 191:1200-10 (2009) PMID:19074383
